# Adenylate Cyclase  (Adenylate cyclase type 10, ADCY10, UniProt Q96PN6)

Organism: Homo sapiens
Cofactors: 2 Magnesium
EC: 4.6.1.1

## Function
Soluble adenylyl cyclase that has a critical role in mammalian spermatogenesis. Produces the cAMP which mediates in part the cAMP-responsive nuclear factors indispensable for maturation of sperm in the epididymis. Induces capacitation, the maturational process that sperm undergo prior to fertilization. May be the bicarbonate sensor. Involved in ciliary beat regulation.

## Reactions catalysed
Adenosine triphosphate => Pyrophosphate + cAMP

## Reactions it takes part in
Guanine nucleotide-binding protein alpha-beta-gamma + Guanosine diphosphate + Guanosine triphosphate + G protein-coupled receptor => Guanosine triphosphate + Guanosine diphosphate + Gαs + Adenylate Cyclase 
Adenylate Cyclase  + Adenosine triphosphate => cAMP

## Regulation
Glucagon-like peptide 1 receptor activates (+) [Glucagon-like peptide 1 receptor:Adenylate Cyclase ]
Adenylate Cyclase  activates (+) cAMP
Gαq activates (+) Adenylate Cyclase 
[Guanosine triphosphate:Gαq] activates (+) Adenylate Cyclase 
Gαi inhibits (-) Adenylate Cyclase 
Guanine nucleotide-binding protein subunit beta-5 inhibits (-) Adenylate Cyclase